Automatic matches of the figure's words to Homo sapiens gene names (unchecked): PIK3R5, SOS2, HCLS1, FN1, DDX5, EZR, ACTG1

Caption: KEGG pathway analysis of targeted genes involved into proteoglycans in cancer pathway. mmu-mir-6236-p3_2 targeted the FN1 gene; hsa-miR-665_R-2, was involved in proliferation and survival, and controlled the accumulation level of the PIK3R5 protein in the PI3K-Akt signaling pathway; hsa-miR-1296-5p targeted the HCLS1 gene, to respond to the MAPK signaling pathway. Red rectangle represents up-regulated targets and blue rectangle represents down-regulated targets
Paper: Identification of microRNAs and their Endonucleolytic Cleavaged target mRNAs in colorectal cancer. Fangbin Zhou, et al. BMC Cancer. 2020;20:242. PMC7092451, F6
Pathway figure: KEGG pathway analysis of targeted genes involved into proteoglycans in cancer pathway
